EC 1.14.14.77: phenylacetonitrile alpha-monooxygenase (BRENDA)
MetaCyc pathways: prunasin and amygdalin biosynthesis

Protein in Chamberlinius hualienensis: A0A1J1DVP9 [Yamaguchi 2017]
Natural substrates and products in Chamberlinius hualienensis: 2-methyl phenylacetonitrile + [reduced NADPH-hemoprotein reductase] + O2 -> (2R)-hydroxy-(2-methylphenyl)acetonitrile + [oxidized NADPH-hemoprotein reductase] + H2O [Yamaguchi 2017]; 3-methyl phenylacetonitrile + [reduced NADPH-hemoprotein reductase] + O2 -> (2R)-hydroxy-(3-methylphenyl)acetonitrile + [oxidized NADPH-hemoprotein reductase] + H2O [Yamaguchi 2017]; 4-hydroxyphenylacetonitrile + [reduced NADPH-hemoprotein reductase] + O2 -> (2R)-hydroxy-(4-hydroxyphenyl)acetonitrile + [oxidized NADPH-hemoprotein reductase] + H2O [Yamaguchi 2017]; no substrate: (E/Z)-phenylacetaldoxime [Yamaguchi 2017]; no substrates: 3-phenylpropionitrile, indole-3-acetonitrile, 3-phenyl-1-propyne or 3-phenyl-1-propene [Yamaguchi 2017]; phenylacetonitrile + [reduced NADPH-hemoprotein reductase] + O2 -> (R)-mandelonitrile + [oxidized NADPH-hemoprotein reductase] + H2O [Yamaguchi 2017]
Cofactors in Chamberlinius hualienensis: cytochrome P450 [Yamaguchi 2017]
KM in Chamberlinius hualienensis: 0.0066 mM for 2-methyl phenylacetonitrile (pH 6.0, 20°C) [Yamaguchi 2017]; 0.0069 mM for 3-methyl phenylacetonitrile (pH 6.0, 20°C) [Yamaguchi 2017]; 0.0092 mM for phenylacetonitrile (pH 6.0, 20°C) [Yamaguchi 2017]; 0.0158 mM for 4-Hydroxyphenylacetonitrile (pH 6.0, 20°C) [Yamaguchi 2017]
kcat in Chamberlinius hualienensis: 0.71 s-1 for 4-Hydroxyphenylacetonitrile (pH 6.0, 20°C) [Yamaguchi 2017]; 1.09 s-1 for 3-methyl phenylacetonitrile (pH 6.0, 20°C) [Yamaguchi 2017]; 1.12 s-1 for 2-methyl phenylacetonitrile (pH 6.0, 20°C) [Yamaguchi 2017]; 3.07 s-1 for phenylacetonitrile (pH 6.0, 20°C) [Yamaguchi 2017]
kcat/KM in Chamberlinius hualienensis: 45 mM-1 s-1 for 4-Hydroxyphenylacetonitrile (pH 6.0, 20°C) [Yamaguchi 2017]; 158 mM-1 s-1 for 3-methyl phenylacetonitrile (pH 6.0, 20°C) [Yamaguchi 2017]; 170 mM-1 s-1 for 2-methyl phenylacetonitrile (pH 6.0, 20°C) [Yamaguchi 2017]; 335 mM-1 s-1 for phenylacetonitrile (pH 6.0, 20°C) [Yamaguchi 2017]
pH optimum in Chamberlinius hualienensis: 6.5 [Yamaguchi 2017]
Temperature optimum in Chamberlinius hualienensis: 35 °C [Yamaguchi 2017]
pH stability in Chamberlinius hualienensis: 5-7 [Yamaguchi 2017]
Thermal stability in Chamberlinius hualienensis: 20 °C (stable for 20 min) [Yamaguchi 2017]
Cloning in Chamberlinius hualienensis: coexpressed with yeast NADPH-cytochrome P450 reductase in Saccharomyces cerevisiae [Yamaguchi 2017]
Names used in Chamberlinius hualienensis: CYP3201B1 [Yamaguchi 2017]

References:
[Yamaguchi 2017] Yamaguchi, T.; Kuwahara, Y.; Asano, Y. A novel cytochrome P450, CYP3201B1, is involved in (R)-mandelonitrile biosynthesis in a cyanogenic millipede (2017), FEBS open bio, 7, 335-347 .